Type: protein
Organism: Homo sapiens

Curated causal relations that act on it:
- PPP4C (Serine/threonine-protein phosphatase 4 catalytic subunit) up-regulates the activity of [this protein] by dephosphorylation at Thr1609 (LGPYEAVtPLTKAAD), Ser1618 (LTKAADIsLDNLVEG).
  Evidence (PMID 24703952; in vitro): Here we show that 53BP1 is phosphorylated during mitosis on two residues, T1609 and S1618, located in its well-conserved ubiquitination-dependent recruitment (UDR) motif. Dephosphorylation enables the recruitment of 53BP1 to double-strand DNA breaks  Depletion of PP4C, or PP4R3beta, causes persistence of phospho-T1609 and phospho-S1618
- ATM (Serine-protein kinase ATM) up-regulates [this protein] by phosphorylation at Thr302 (PEPEVLStQEDLFDQ), Ser1219 (DDTESLHsQGEEEFD), Ser831 (EPVEQDSsQPSLPLV).
  Evidence (PMID 22621922; Homo sapiens): The kinase vrk1 is activated by dna double strand breaks induced by ionizing radiation (ir) and specifically phosphorylates 53bp1 in serum-starved cells.
  Evidence (PMID 22621922; Homo sapiens): Here we report phosphorylation of 53bp1 at several novel residues, using mass spectrometry and phospho-specific antibodies, and show that ionising radiation-stimulated phosphorylation of these residues requires atm.
- AURKB (Aurora kinase B) up-regulates the activity of [this protein] by phosphorylation at Ser1342 (GPLRGKTsGTEPADF).
  Evidence (PMID 28415769; Homo sapiens, U2-OS cell): Here we report for the first time that tumor suppressor p53-binding protein 1 (53BP1) is phosphorylated at serine 1342 (S1342) by Aurora kinase B both in vitro and in human cells, which is required for optimal recruitment of 53BP1 at kinetochores.
- GSK3B (Glycogen synthase kinase-3 beta) up-regulates the activity of [this protein] by phosphorylation at Ser166 (GAEDTASsQLGFGVL).
  Evidence (PMID 29328365; Homo sapiens): Based on these observations, we hypothesized that the IR induced GSK3beta nuclear translocation may activate 53BP1 via phosphorylation at the S/T-Q motif. Importantly, our in vivo and in vitro data clearly indicated that GSK3β induced the phosphorylation of 53BP1 at the Ser166 site.
- VRK1 (Serine/threonine-protein kinase VRK1) up-regulates [this protein] by phosphorylation.
  Evidence (PMID 22621922; Homo sapiens): The kinase vrk1 is activated by dna double strand breaks induced by ionizing radiation (ir) and specifically phosphorylates 53bp1 in serum-starved cells./ Vrk1 knockdown resulted in the defective formation of 53bp1 foci in response to ir both in number and size
- BRCA1-C complex (complex: manganese(2+), zinc(2+), double-stranded DNA, RBBP8, MRE11/RAD50/NBS1, BRCA1-BARD1 complex) up-regulates the activity of [this protein] by relocalization.
  Evidence (PMID 25400280): Additional to the role of the BRCA1–C complex in 53BP1 repositioning and initiation of resection, end resection is extended to facilitate RPA loading and subsequent RPA‐Rad51 exchange prior to sister strand invasion
- BRD2 (Bromodomain-containing protein 2) up-regulates the activity of [this protein] by relocalization.
  Evidence (PMID 29018219; Homo sapiens, U2-OS cell): BRD2 is required to recruit 53BP1 to DSBs. When BRD2 recruitment was blocked with shRNA or JQ1 (Fig. 3a and Supplementary Figure 3c) or a panel of BRD2 siRNAs (Supplementary Figure 3a), the recruitment of 53BP1 to DSBs was significantly delayed.
- PIAS1 (E3 SUMO-protein ligase PIAS1) up-regulates [this protein] by sumoylation.
  Evidence (PMID 20016603; Homo sapiens): Pias1 and pias4 are recruited to dna-damage sites and mediate 53bp1 recruitment and sumoylation.
- PIAS4 (E3 SUMO-protein ligase PIAS4) up-regulates [this protein] by sumoylation.
  Evidence (PMID 20016603; Homo sapiens): Pias1 and pias4 are recruited to dna-damage sites and mediate 53bp1 recruitment and sumoylation
- RAD18 (E3 ubiquitin-protein ligase RAD18) up-regulates the activity of [this protein] by ubiquitination at Lys1268 (DGTEVERkVTEETEE).
  Evidence (PMID 19228710; Homo sapiens): RAD18 associates with 53BP1 and is recruited to DSB sites in a 53BP1 dependent manner specifically during G1-phase, RAD18 monoubiquitinates KBD domain of 53BP1 at lysine 1268 in vitro. These results suggest that RAD18 directed modification at Lysine 1268 of 53BP1 promotes the retention of 53BP1 at DSBs.
- RNF168 (E3 ubiquitin-protein ligase RNF168) up-regulates the quantity of [this protein] by ubiquitination.
  Evidence (PMID 30953555; Homo sapiens): E3 ligase RNF168-mediated 53BP1 ubiquitination through activated the mechanistic target of rapamycin (mTOR)-ribosomal S6 kinase (S6K) signaling and increased 53BP1 protein stability in response to IR We further found that overexpression of RNF168 enhanced 53BP1 ubiquitination inhibited by G0S2 overexpression in U87 and LN229 cells in response to IR (Fig. xref f).
- H1-2 (Histone H1.2) down-regulates the activity of [this protein] by binding.
  Evidence (PMID 22249259; Homo sapiens, U2-OS cell; done): Similarly, DNA-PK-mediated phosphorylation of H1.2 at T146 enhances p53 transcriptional activity by impeding H1.2 binding to p53 and thereby attenuating its suppressive effects on p53 transactivation.
- L3MBTL1 (Lethal(3)malignant brain tumor-like protein 1) down-regulates the activity of [this protein] by binding.
  Evidence (PMID 29018219; Homo sapiens): L3MBTL1, a tumor suppressor with high affinity for H4K20me2, can block 53BP1 binding at DSBs
- ZNF420 (Zinc finger protein 420) down-regulates the activity of [this protein] by binding.
  Evidence (PMID 19377469; Homo sapiens, HCT-116 cell; done): These results indicate that Apak is a genuine substrate of ATM kinase. Apak phosphorylation on Ser 68 is critical for p53-mediated apoptosis. in response to DNA damage, ATM is rapidly activated by autophosphorylation and mediates p53 activation through disruption of the Apak–p53 complex by phosphorylating Apak on Ser 68.
- PPM1D (Protein phosphatase 1D) down-regulates the activity of [this protein] by dephosphorylation at Thr543 (IDEDGENtQIEDTEP).
  Evidence (PMID 31619012; Homo sapiens): In addition, WIP1 dephosphorylates 53BP1 at Threonine 543 that was previously implicated in mediating interaction with RIF1.
- CDK1 (Cyclin-dependent kinase 1) down-regulates the activity of [this protein] by phosphorylation at Ser1678 (ITSEEERsPAKRGRK).
  Evidence (PMID 30685087; in vitro): Nuclear import of 53BP1 is required for proper localization of 53BP1 and maintenance of genome integrity. 53BP1 has a classical bipartite nuclear localization signal (NLS) of sequence 1666-GKRKLITSEEERSPAKRGRKS-1686. Ser1678 within the 53BP1 NLS can be phosphorylated by CDK1/cyclin B, and a phosphomimetic substitution of Ser1678 with aspartate has been shown to negatively regulate nuclear import of 53BP1.
- CyclinB/CDK1 (complex: CDK1, CCNB1) down-regulates the activity of [this protein] by phosphorylation at Ser1678 (ITSEEERsPAKRGRK).
  Evidence (PMID 30685087; in vitro): Nuclear import of 53BP1 is required for proper localization of 53BP1 and maintenance of genome integrity. 53BP1 has a classical bipartite nuclear localization signal (NLS) of sequence 1666-GKRKLITSEEERSPAKRGRKS-1686. Ser1678 within the 53BP1 NLS can be phosphorylated by CDK1/cyclin B, and a phosphomimetic substitution of Ser1678 with aspartate has been shown to negatively regulate nuclear import of 53BP1.
- MAPK11 (Mitogen-activated protein kinase 11) down-regulates the activity of [this protein] by phosphorylation at Thr1609 (LGPYEAVtPLTKAAD).
  Evidence (PMID 24703952; in vitro): Here we show that 53BP1 is phosphorylated during mitosis on two residues, T1609 and S1618, located in its well-conserved ubiquitination-dependent recruitment (UDR) motif. Dephosphorylation enables the recruitment of 53BP1 to double-strand DNA breaks  phosphorylation of T1609 is likely to be mediated by p38 MAPK
- MAPK12 (Mitogen-activated protein kinase 12) down-regulates the activity of [this protein] by phosphorylation at Thr1609 (LGPYEAVtPLTKAAD).
  Evidence (PMID 24703952; in vitro): Here we show that 53BP1 is phosphorylated during mitosis on two residues, T1609 and S1618, located in its well-conserved ubiquitination-dependent recruitment (UDR) motif. Dephosphorylation enables the recruitment of 53BP1 to double-strand DNA breaks  phosphorylation of T1609 is likely to be mediated by p38 MAPK
- MAPK13 (Mitogen-activated protein kinase 13) down-regulates the activity of [this protein] by phosphorylation at Thr1609 (LGPYEAVtPLTKAAD).
  Evidence (PMID 24703952; in vitro): Here we show that 53BP1 is phosphorylated during mitosis on two residues, T1609 and S1618, located in its well-conserved ubiquitination-dependent recruitment (UDR) motif. Dephosphorylation enables the recruitment of 53BP1 to double-strand DNA breaks  phosphorylation of T1609 is likely to be mediated by p38 MAPK
- MAPK14 (Mitogen-activated protein kinase 14) down-regulates the activity of [this protein] by phosphorylation at Thr1609 (LGPYEAVtPLTKAAD).
  Evidence (PMID 24703952; in vitro): Here we show that 53BP1 is phosphorylated during mitosis on two residues, T1609 and S1618, located in its well-conserved ubiquitination-dependent recruitment (UDR) motif. Dephosphorylation enables the recruitment of 53BP1 to double-strand DNA breaks  phosphorylation of T1609 is likely to be mediated by p38 MAPK
- PLK1 (Serine/threonine-protein kinase PLK1) down-regulates the activity of [this protein] by phosphorylation at Ser1618 (LTKAADIsLDNLVEG).
  Evidence (PMID 24703952; in vitro): Here we show that 53BP1 is phosphorylated during mitosis on two residues, T1609 and S1618, located in its well-conserved ubiquitination-dependent recruitment (UDR) motif. Dephosphorylation enables the recruitment of 53BP1 to double-strand DNA breaks  Addition of the inhibitors for PLK1 and the p38 MAPK leads to a complete loss of pT1609/pS1618 signal within 3 hr in mitotic cells
- p38 (protein family: MAPK13, MAPK12, MAPK11, MAPK14) down-regulates the activity of [this protein] by phosphorylation at Thr1609 (LGPYEAVtPLTKAAD).
  Evidence (PMID 24703952; in vitro): Here we show that 53BP1 is phosphorylated during mitosis on two residues, T1609 and S1618, located in its well-conserved ubiquitination-dependent recruitment (UDR) motif. Dephosphorylation enables the recruitment of 53BP1 to double-strand DNA breaks  phosphorylation of T1609 is likely to be mediated by p38 MAPK
- ATM (Serine-protein kinase ATM) acts, with unknown effect, on [this protein] by phosphorylation at Ser6 (sQLDSDFS), Ser784 (GVEKCSDsQSWEDIA), Ser29 (IEDSQPEsQVLEDDS), Ser25 (PCLIIEDsQPESQVL).
  Evidence (PMID 12697768; Homo sapiens): To examine whether the respective sq sites become phosphorylated in vivo, we raised polyclonal antibodies against phosphorylated ser-6 (anti-s6p), phosphorylated ser-25 and ser-29 (anti-s25p/29p), and phosphorylated ser-784 (anti-s784p). All affinity-purified antisera recognized 53bp1

Regulated entity: TP53BP1
Identifier: Q12888
Protein name: TP53-binding protein 1